Reaction: (4R,5S)-dethiobiotin (MNXM1020) + hydrogen sulfide (MNXM1366460) + ATP (MNXM3) + 2 NAD(+) (MNXM8) + H2O (WATER) = 2 NADH (MNXM10) + diphosphate (MNXM11) + 2 H(+) (MNXM1) + biotin (MNXM304) + AMP (MNXM728294)
Mass and charge balanced.
Compounds:
- (4R,5S)-dethiobiotin (MNXM1020; chebi:149473), C10H17N2O3, charge -1, SMILES C[C@@H]1NC(=O)N[C@@H]1CCCCCC(=O)[O-]
- hydrogen sulfide (MNXM1366460; chebi:29919), HS, charge -1, SMILES [H][S-]
- ATP (MNXM3; chebi:30616), C10H12N5O13P3, charge -4, SMILES NC1=NC=NC2=C1N=CN2[C@@H]1O[C@H](COP(=O)([O-])OP(=O)([O-])OP(=O)([O-])[O-])[C@@H](O)[C@H]1O
- NAD(+) (MNXM8; chebi:57540), C21H26N7O14P2, charge -1, SMILES NC(=O)C1=CC=C[N+]([C@@H]2O[C@H](COP(=O)([O-])OP(=O)([O-])OC[C@H]3O[C@@H](N4C=NC5=C4N=CN=C5N)[C@H](O)[C@@H]3O)[C@@H](O)[C@H]2O)=C1
- H2O (WATER; mnx:WATER), H2O, charge 0, SMILES [H]O[H]
- NADH (MNXM10; chebi:57945), C21H27N7O14P2, charge -2, SMILES NC(=O)C1=CN([C@@H]2O[C@H](COP(=O)([O-])OP(=O)([O-])OC[C@H]3O[C@@H](N4C=NC5=C4N=CN=C5N)[C@H](O)[C@@H]3O)[C@@H](O)[C@H]2O)C=CC1
- diphosphate (MNXM11; chebi:33019), HO7P2, charge -3, SMILES [H]OP(=O)([O-])OP(=O)([O-])[O-]
- H(+) (MNXM1; mnx:PROTON), H, charge 1, SMILES [H+]
- biotin (MNXM304; chebi:57586), C10H15N2O3S, charge -1, SMILES O=C([O-])CCCC[C@@H]1SC[C@@H]2NC(=O)N[C@@H]21
- AMP (MNXM728294; chebi:456215), C10H12N5O7P, charge -2, SMILES NC1=NC=NC2=C1N=CN2[C@@H]1O[C@H](COP(=O)([O-])[O-])[C@@H](O)[C@H]1O

The same reaction in each source database:
- ModelSEED: H2O + ATP + 2 NAD + H2S + Dethiobiotin = 2 NADH + PPi + AMP + 3 H+ + BIOT

Names: Biotin synthase; BIO2

Source identifiers: ModelSEED rxn12868
MetaNetX MNXR137173
